Organism: Homo sapiens
Source: HPA subcellular, additional location

Members (41):
1. AEN, AKIRIN1, ANKRD17, ATP5MF, BRAP, DHRS4, FAM181B, GTPBP4, HOXA7, INTS14, KLHL11, KLK7, KPNA4, LCORL, LFNG, MAD2L1BP, MPL, MRPS14, MRPS23, NANP, NOPCHAP1, NTRK3, PCDHB4, PHF11, PHF20, RB1CC1, SDCBP, SIX2, SLC16A3, SLC5A1, SOX17, SPANXN4, SPRR4, STX1A, STX2, STX3, TET1, YEATS4, ZBED1, ZBTB1, ZFP82

Category: Nuclear membrane